Focused Review of Synthetic Applications of Lawesson’s Reagent in Organic Synthesis
A Focused Review of Synthetic Applications of Lawesson’s Reagent in Organic Synthesis. Hena Khatoon, et al. Molecules. 2021 Nov;26(22):6937. PMC8618327, S23

Synthetic pathway to prepare 2,5-diphenyl-1,3,4-thiadiazole derivatives (72).
